Relations of Homo sapiens THSD4 in Comparative Toxicogenomics Database, through Pathway Commons
Gene-to-gene relations here were derived automatically, often by joining two papers through a shared chemical. They need not mean that one gene acts on the other.

THSD4 has its expression controlled by NOG [PMID 27188386].
THSD4 is affected by 14-Deoxy-11,12-didehydroandrographolide [PMID 22101062]; 2-palmitoylglycerol [PMID 37199045]; 4,4'-sulfonyldiphenol [PMID 34186270]; Aflatoxin B2 alpha [PMID 30157460]; Arsenic [PMID 25304211]; Bisphenol B [PMID 34186270]; CGP 52608 [PMID 28238834]; Enterolactone [PMID 19167446]; N(alpha)-methyl-L-tryptophan [PMID 31054353]; Resveratrol [PMID 19167446]; acrolein [PMID 32699268]; aflatoxin B1 [PMID 27153756]; all-trans-retinoic acid [PMID 23724009]; alpha-pinene [PMID 32699268]; benzo[a]pyrene [PMID 21714911, 30157460]; benzo[e]pyrene [PMID 30157460]; bisphenol A [PMID 29275510, 30816183, 30951980, 31601247, 32156529, 34186270 and 1 more]; bisphenol F [PMID 34186270]; butanal [PMID 26079696]; calcitriol [PMID 26485663]; cisplatin [PMID 27392435]; cobalt dichloride [PMID 19320972]; coumestrol [PMID 19167446]; cyclosporin A [PMID 27989131]; dorsomorphin [PMID 27188386].
THSD4 is affected by doxorubicin [PMID 29803840]; entinostat [PMID 26272509, 27188386]; folic acid [PMID 21867686]; fulvestrant [PMID 31601247]; melphalan [PMID 22363485]; methapyrilene [PMID 30157460]; methylarsonous acid [PMID 23487506]; nickel atom [PMID 24768652, 25583101]; nickel sulfate [PMID 22714537]; ozone [PMID 32699268]; permethrin [PMID 37047231]; progesterone [PMID 21273126]; rifampicin [PMID 24552687]; sunitinib [PMID 31533062]; valproic acid [PMID 19101580, 25979313, 28001369]; volatile organic compound [PMID 32699268].
THSD4 is in a complex with RORA.